Organism: Parasynechococcus marenigrum (strain WH8102)

Sub-pathway: S-adenosyl-L-methionine from L-methionine
Step 1 of 1: S-adenosylmethionine synthase, gene metK (SYNW1987), UniProt Q7U4S6, EC 2.5.1.6
  L-methionine + ATP + H2O = S-adenosyl-L-methionine + phosphate + diphosphate [RHEA:21080]
  Cofactors: Mg(2+), K(+)
  Location: Cytoplasm
  Evidence for the pathway: by sequence model

Pathway: S-adenosyl-L-methionine biosynthesis (amino-acid biosynthesis) in Parasynechococcus marenigrum (strain WH8102).
